# integrator complex subunit 10
KEGG ortholog K13147
Symbol: INTS10

Functional classification:
* KEGG Orthology (KO) > Brite Hierarchies > Protein families: genetic information processing > Spliceosome
* Spliceosome > Other splicing related proteins > Proteins involved in snRNP biogenesis > Integrator complex

Genes in model organisms:
* Homo sapiens (human): INTS10
* Mus musculus (house mouse): Ints10
* Drosophila melanogaster (fruit fly): IntS10
* Rattus norvegicus (rat): Ints10
* Danio rerio (zebrafish): ints10

References:
* Ellinghaus E et al. Identification of germline susceptibility loci in ETV6-RUNX1-rearranged childhood acute lymphoblastic leukemia. Leukemia 26:902-9 (2012) doi:10.1038/leu.2011.302
